Caption: Overall pathway of DC Activation. A series of molecular signals, each a specific agonist for different TLRs are presented alongside an antigen. Dimerization of TLRs activates downstream signaling “maturing” the dendritic cell. Mature cells present the antigen on the major histocompatibility complex along with co-stimulatory and recognition proteins (e.g. CD80/CD86) and signaling cytokines that further the immune response. A Th1 response involves secretion of many cytokines, but notable ones include IL-6 and IL-12. This then elicits a cytotoxic T cell response with antibodies directing cytotoxic cells towards a specific antigen. A Th2 response is the production of soluble antibodies via activated B cells. The marked cytokines include IL-5 and -7.
Paper: Directing the Immune System with Chemical Structures. Rock J. Mancini, et al. ACS Chem Biol. ;9(5):1075-1085. PMC5674983, Figure 1
Pathway figure: Overall pathway of DC Activation
